Organism: Salmonella dublin (strain CT_02021853)

Member: Phosphomethylpyrimidine synthase, gene thiC (SeD_A4570), UniProt B5FQK9, EC 4.1.99.17
  5-amino-1-(5-phospho-beta-D-ribosyl)imidazole + S-adenosyl-L-methionine = 4-amino-2-methyl-5-(phosphooxymethyl)pyrimidine + CO + 5'-deoxyadenosine + formate + L-methionine + 3 H(+) [RHEA:24840]
  Cofactors: [4Fe-4S] cluster
  Evidence for the pathway: by sequence model
Member: tRNA sulfurtransferase, gene thiI (SeD_A0466), UniProt B5FKT0, EC 2.8.1.4
  [ThiI sulfur-carrier protein]-S-sulfanyl-L-cysteine + a uridine in tRNA + 2 reduced [2Fe-2S]-[ferredoxin] + ATP + H(+) = [ThiI sulfur-carrier protein]-L-cysteine + a 4-thiouridine in tRNA + 2 oxidized [2Fe-2S]-[ferredoxin] + AMP + diphosphate [RHEA:24176]
  [ThiS sulfur-carrier protein]-C-terminal Gly-Gly-AMP + S-sulfanyl-L-cysteinyl-[cysteine desulfurase] + AH2 = [ThiS sulfur-carrier protein]-C-terminal-Gly-aminoethanethioate + L-cysteinyl-[cysteine desulfurase] + A + AMP + 2 H(+) [RHEA:43340]
  Location: Cytoplasm
  Evidence for the pathway: by sequence model

Sub-pathway: 4-methyl-5-(2-phosphoethyl)-thiazole from 5-(2-hydroxyethyl)-4-methylthiazole
Step 1 of 1: Hydroxyethylthiazole kinase, gene thiM (SeD_A2491), UniProt B5FMW2, EC 2.7.1.50
  5-(2-hydroxyethyl)-4-methylthiazole + ATP = 4-methyl-5-(2-phosphooxyethyl)-thiazole + ADP + H(+) [RHEA:24212]
  Cofactors: Mg(2+)
  Function: Catalyzes the phosphorylation of the hydroxyl group of 4-methyl-5-beta-hydroxyethylthiazole (THZ).
  Evidence for the pathway: by sequence model

Sub-pathway: thiamine phosphate from 4-amino-2-methyl-5-diphosphomethylpyrimidine and 4-methyl-5-(2-phosphoethyl)-thiazole
Step 1 of 1: Thiamine-phosphate synthase, gene thiE (SeD_A4569), UniProt B5FQK8, EC 2.5.1.3
  2-[(2R,5Z)-2-carboxy-4-methylthiazol-5(2H)-ylidene]ethyl phosphate + 4-amino-2-methyl-5-(diphosphooxymethyl)pyrimidine + 2 H(+) = thiamine phosphate + CO2 + diphosphate [RHEA:47844]
  2-(2-carboxy-4-methylthiazol-5-yl)ethyl phosphate + 4-amino-2-methyl-5-(diphosphooxymethyl)pyrimidine + 2 H(+) = thiamine phosphate + CO2 + diphosphate [RHEA:47848]
  4-methyl-5-(2-phosphooxyethyl)-thiazole + 4-amino-2-methyl-5-(diphosphooxymethyl)pyrimidine + H(+) = thiamine phosphate + diphosphate [RHEA:22328]
  Cofactors: Mg(2+)
  Function: Condenses 4-methyl-5-(beta-hydroxyethyl)thiazole monophosphate (THZ-P) and 2-methyl-4-amino-5-hydroxymethyl pyrimidine pyrophosphate (HMP-PP) to form thiamine monophosphate (TMP).
  Evidence for the pathway: by sequence model

Sub-pathway: thiamine phosphate from thiamine
Step 1 of 1: Thiamine kinase, gene thiK (SeD_A2161), UniProt B5FK99, EC 2.7.1.89
  thiamine + ATP => thiamine phosphate + ADP + H(+) [RHEA:12012]
  Evidence for the pathway: by sequence model

Pathway: thiamine diphosphate biosynthesis (cofactor biosynthesis) in Salmonella dublin (strain CT_02021853).
